Autophagy
COVID-19 Disease Map. Organism: Homo sapiens.

Reactions and influences:
1. V-type proton ATPase (V1 subunit (ATP6V1H:ATP6V1D:ATP6V1B2:ATP6V1C2:ATP6V1C1:ATP6V1A:ATP6V1B1:ATP6V1G1:ATP6V1E1:ATP6V1E2:ATP6V1G2):V0 subunit (ATP6V0A1:TCIRG1:ATP6V0A2:ATP6V0E2:ATP6V0E1:ATP6V0D1:ATP6V0B:ATP6V0D2:ATP6V0C)) [endoplasmic reticulum] + ATP6AP1 [endoplasmic reticulum] => V-ATPase (ATP6AP1:V0:V1) [endoplasmic reticulum] (association; PMID 27231034, 28296633)
2. V-ATPase (ATP6AP1:V0:V1) [endoplasmic reticulum] => V-ATPase (ATP6AP1:V1:V0) [lysosome] (transport; PMID 27231034, 28296633)
3. Nsp6 [endoplasmic reticulum] + V-ATPase (ATP6AP1:V0:V1) [endoplasmic reticulum] => V-ATPase:Nsp6 (ATP6AP1:Nsp6:V0:V1) [endoplasmic reticulum] (association; PMID 32353859, 34997207)
4. V-ATPase (ATP6AP1:V1:V0) [lysosome] => V-ATPase (ATP6AP1:V1:V0) [autolysosome] (transport; PMID 28296633, 27231034)
5. H+ [cell] => H+ [autolysosome] (transport; catalysed by V-ATPase (ATP6AP1:V1:V0) [autolysosome]; PMID 22335796)
6. V-ATPase (ATP6AP1:V1:V0) [autolysosome] triggers autophagosome-lysosome acidification [autolysosome] (PMID 28296633, 27231034)
7. H+ [autolysosome] stimulates autophagosome-lysosome acidification [autolysosome] (PMID 22335796)
8. autolysosome [autolysosome] => acidified autolysosome [autolysosome] (stimulated by autophagosome-lysosome acidification [autolysosome], MCOLN1 [autolysosome]; inhibited by MCOLN1:Nsp6 [autolysosome]; PMID 40332329)
9. acidified autolysosome [autolysosome] triggers autophagy [cell]
10. autophagy [cell] triggers defense response to virus [cell] (PMID 33422265)
11. V-ATPase:Nsp6 (ATP6AP1:Nsp6:V0:V1) [endoplasmic reticulum] => V-ATPase:Nsp6 (ATP6AP1:Nsp6:V1:V0) [lysosome] (transport; PMID 34997207, 32353859)
12. V-ATPase:Nsp6 (ATP6AP1:Nsp6:V1:V0) [lysosome] => V-ATPase:Nsp6 (ATP6AP1:Nsp6:V0:V1) [autolysosome] (transport; PMID 34997207, 32353859)
13. V-ATPase:Nsp6 (ATP6AP1:Nsp6:V0:V1) [autolysosome] inhibits autophagosome-lysosome acidification [autolysosome] (PMID 34997207, 32353859)
14. STX17 [lysosome] + SNAP29 [lysosome] + VAMP8 [lysosome] => VAMP8:STX17:SNAP29 [lysosome] (inhibited by HOPS complex:ORF3a (VPS11:VPS39:ORF3a) [cell]; stimulated by HOPS complex (VPS11:VPS39) [cell]; PMID 33422265)
15. HOPS complex (VPS11:VPS39) [cell] + ORF3a [cell] => HOPS complex:ORF3a (VPS11:VPS39:ORF3a) [cell] (PMID 32511329, 15316659, 25375324, 19590927)
16. mature autophagosome [autophagosome] + lysosome [lysosome] => autolysosome [autolysosome] (requires VAMP8:STX17:SNAP29 [lysosome]; PMID 40332329, 33422265)
17. MCOLN1 [lysosome] + Nsp6 [endoplasmic reticulum] => Nsp6:MCOLN1 [lysosome] (PMID 40332329)
18. MCOLN1 [lysosome] => MCOLN1 [autolysosome] (transport; PMID 40332329)
19. Nsp6:MCOLN1 [lysosome] => MCOLN1:Nsp6 [autolysosome] (transport; PMID 40332329)
20. BECN1 [omegasome] => BECN1 {active} [omegasome] (stimulated by Nsp6 [endoplasmic reticulum]; PMID 40332329)
21. omegasome [omegasome] => autophagosome [autophagosome] (requires BECN1 {active} [omegasome]; PMID 40332329)
22. autophagosome [autophagosome] => mature autophagosome [autophagosome] (stimulated by autophagosome expansion [autophagosome]; PMID 40332329)
23. Nsp6 [endoplasmic reticulum] + HSPA5 [endoplasmic reticulum] => HSPA5:Nsp6 [endoplasmic reticulum] (PMID 37482689)
24. HSPA5:Nsp6 [endoplasmic reticulum] triggers ER stress-induced autophagy [cell] (PMID 37482689)
25. STING1 [endoplasmic reticulum] => (degraded) (stimulated by ER stress-induced autophagy [cell]; PMID 37482689)
26. Nsp6 [endoplasmic reticulum] + SIGMAR1 [endoplasmic reticulum] => Nsp6:SIGMAR1 [endoplasmic reticulum] (association; PMID 32353859, 39445785)
27. Nsp6:SIGMAR1 [endoplasmic reticulum] inhibits autophagosome expansion [autophagosome] (PMID 32353859, 39445785)

Genes: SIGMAR1, ATP6V1H, ATP6V1D, ATP6V1B2, ATP6V1C2, ATP6V1C1, ATP6V1A, ATP6V1B1, ATP6V1G1, ATP6V1E1, ATP6V1E2, ATP6V1G2, ATP6V0A1, TCIRG1, ATP6V0A2, ATP6V0E2, ATP6V0E1, ATP6V0D1, ATP6V0B, ATP6V0D2, ATP6V0C, ATP6AP1, HSPA5, MCOLN1, VAMP8, STX17, SNAP29, VPS11, VPS39, STING1, BECN1

Small molecules and drugs: H+

Outcomes and processes: autophagosome expansion, ER stress-induced autophagy, autophagy, autophagosome-lysosome acidification, defense response to virus